Pathway figure: Interactions of tumor-associated neutrophils with other cells in the tumor immune microenvironment
Paper: Therapeutic potential of tumor-associated neutrophils: dual role and phenotypic plasticity. Yanting Zhou, et al. Signal Transduct Target Ther. 2025;10(NA). PMC12134342, F5
Text mining of the figure suggests these Homo sapiens genes: ARG2, CXCL2, IL1R1, CCL4, CD86, PANX1, CD4

Caption: Interactions of tumor-associated neutrophils with other cells in the tumor immune microenvironment. a Immunosuppressive TME. TANs recruit immunosuppressive macrophages and Treg cells via chemokines such as CCL4. The mechanisms through which TANs impair T cells include cell-cell contact, the generation of ROS (metabolic transition from OXPHOS to free fatty acid-dependent OXPHOS), and ferroptosis-induced PGE2 release. The Hv1H+ channel on TANs promotes acidification of the TME, enhancing tumor cell survival while impairing the antitumor functions of T cells and NK cells. TANs with high expression of PANX1 and CD39/CD73 collaboratively construct an immunosuppressive TME with exADO. The secretion of ARG1 and ARG2 by TANs can inhibit the activity of T cells and NK cells and promote cancer cell metastasis, respectively, suggesting the potential therapeutic application of ARG1 inhibitors in tumor treatment. b Immunostimulatory TME. TANs stimulate macrophages to produce IL-12, enhancing the antitumor effects of UTCαβ. The upregulation of the costimulatory molecules ICAM-1, CD86, OX40L, and 4-1BBL on TANs also stimulates T-cell responses and proliferation. TANs can modulate the IL-17 pathway, limiting bacterial colonization to suppress protumor inflammatory responses. NE and ROS released by TANs enhance adaptive antitumor immunity and suppress IL-17+ γδT cells, respectively, accompanied by the activation of antitumor γδT cells. c Phenotypic transition of TANs. IFN, TNF-α, tumor cell-derived CXCL2, and inhibition of TGF-β can induce N1 polarization of TANs. Conversely, TGF-β, IL-17, G-CSF, and tumor cell-derived exosomes can induce N2 polarization. Targeting TAN reprogramming through strategies such as anti-TGF-β therapy is a promising approach in cancer therapy. (Abbreviations: ECM extracellular matrix, OXPHOS oxidative phosphorylation, GLUT1 glucose transporter type 1, PANX1 Pannexin 1, GSH glutathione, CD98hc heavy chain of CD98, xCT system x cystine/glutamate antiporter, RhoA Ras homolog gene family member A, ROCK2 rho-associated coiled-coil-containing protein kinase 2, IL-1R1 IL-1 receptor type 1, UTCαβ CD4−CD8−αβ T cell.)
